MNXR147127: UDP-N-acetyl-D-glucosamine:dolichyl-phosphate N-acetyl-D-glucosamine phosphotransferase

Reaction: UDP-N-acetyl-alpha-D-glucosamine + dolichyl phosphate = UMP + N-acetyl-D-glucosaminyldiphosphodolichol
Mass and charge balanced.
EC numbers: 2.7.8.15 (UDP-N-acetylglucosamine--dolichyl-phosphate N-acetylglucosaminephosphotransferase)

The same reaction in each source database:
- KEGG R01007 (UDP-N-acetyl-D-glucosamine:dolichyl-phosphate N-acetyl-D-glucosamine phosphotransferase): UDP-N-acetyl-alpha-D-glucosamine + Dolichyl phosphate <=> UMP + N-Acetyl-D-glucosaminyldiphosphodolichol
